Congenital coloboma of iris
Organism: Homo sapiens
Source: DisGeNet, disease

Members (5):
- ABCB6, ACTG1, FZD5, PAX6, SALL2